Left side:
- 1-hexadecanoyl-2-(9Z,12Z-octadecadienoyl)-sn-glycero-3-phosphoethanolamine [1-hexadecanoyl-2-(9Z,12Z-octadecadienoyl)-sn-glycero-3-phosphoethanolamine zwitterion]: CHEBI:73008; formula C39H74NO8P, charge 0; SMILES CCCCC/C=C\C/C=C\CCCCCCCC(=O)O[C@H](COC(=O)CCCCCCCCCCCCCCC)COP(=O)([O-])OCC[NH3+]
- N-(acetyl)-sphing-4-enine [N-acetylsphingosine]: CHEBI:46979; formula C20H39NO3, charge 0; SMILES CCCCCCCCCCCCC/C=C/[C@@H](O)[C@H](CO)NC(C)=O
Right side:
- 1-(9Z,12Z-octadecadienoyl)-N-acetylsphing-4-enine [1-O-linoleoyl-N-acetylsphingosine]: CHEBI:76086; formula C38H69NO4, charge 0; SMILES CCCCC/C=C\C/C=C\CCCCCCCC(=O)OC[C@H](NC(C)=O)[C@H](O)/C=C/CCCCCCCCCCCCC
- 1-hexadecanoyl-sn-glycero-3-phosphoethanolamine [1-hexadecanoyl-sn-glycero-3-phosphoethanolamine zwitterion]: CHEBI:73004; formula C21H44NO7P, charge 0; SMILES CCCCCCCCCCCCCCCC(=O)OC[C@@H](O)COP(=O)([O-])OCC[NH3+]
Reaction SMILES (left to right): [H][C@@](COC(=O)CCCCCCCCCCCCCCC)(COP(=O)([O-])OCC[NH3+])OC(=O)CCCCCCC/C=C\C/C=C\CCCCC.CCCCCCCCCCCCC/C=C/[C@@H](O)[C@H](CO)NC(C)=O>>CCCCC/C=C\C/C=C\CCCCCCCC(=O)OC[C@H](NC(C)=O)[C@H](O)/C=C/CCCCCCCCCCCCC.CCCCCCCCCCCCCCCC(=O)OC[C@@H](O)COP(=O)([O-])OCC[NH3+]
Status: approved, chemically balanced.

Enzymes curated in Swiss-Prot (5 proteins, 5 organisms):
- Mus musculus (Mouse): Pla2g15, Lysosomal phospholipase A and acyltransferase (Q8VEB4; physiological direction left-to-right; experimental; PMID:16837646)
- Bos taurus (Bovine): PLA2G15, Lysosomal phospholipase A and acyltransferase (Q8WMP9; physiological direction left-to-right; by similarity)
- Canis lupus familiaris (Dog) (Canis familiaris): PLA2G15, Lysosomal phospholipase A and acyltransferase (Q6XPZ3; physiological direction left-to-right; by similarity)
- Homo sapiens (Human): PLA2G15, Lysosomal phospholipase A and acyltransferase (Q8NCC3; physiological direction left-to-right; by similarity)
- Rattus norvegicus (Rat): Pla2g15, Lysosomal phospholipase A and acyltransferase (Q675A5; physiological direction left-to-right; by similarity)

Literature: PMID:16837646

These participants make up RHEA:38835: 1-hexadecanoyl-2-(9Z,12Z-octadecadienoyl)-sn-glycero-3-phosphoethanolamine + N-(acetyl)-sphing-4-enine = 1-(9Z,12Z-octadecadienoyl)-N-acetylsphing-4-enine + 1-hexadecanoyl-sn-glycero-3-phosphoethanolamine
Specific form of: N-(acetyl)-sphing-4-enine + a 1,2-diacyl-sn-glycero-3-phosphoethanolamine = 1-O-acyl-N-(acetyl)-sphing-4-enine + a 1-acyl-sn-glycero-3-phosphoethanolamine (RHEA:44532)
